Type: protein
Organism: Homo sapiens

Targets:
1. [this protein] up-regulates the activity of PIK3C3 by binding. PMID 27411398
2. [this protein] up-regulates PIK3C3 by binding. PMID 8999962
3. [this protein] is a component of Vps34 Complex I (complex). PMID 30397185
4. [this protein] is a component of Vps34 Complex II (complex). PMID 30397185

Regulator: PIK3R4
Identifier: Q99570
Protein name: Phosphoinositide 3-kinase regulatory subunit 4